Organism: Saccharomyces cerevisiae S288C
Source: Saccharomyces Genome Database

Activated targets (1):
- MMT2 (YPL224C), Mmt2p: cellular response to iron ion starvation

Regulator: AFT2
Regulator gene: YPL202C, Aft2p
